RHEA:66372: glycerol-1-phosphatase

Enzyme classification: EC 3.1.3.21, glycerol-1-phosphatase
Equation: sn-glycerol 3-phosphate + H2O = glycerol + phosphate
Left side:
- sn-glycerol 3-phosphate [sn-glycerol 3-phosphate(2−)]: CHEBI:57597; formula C3H7O6P, charge -2; SMILES O=P([O-])([O-])OC[C@H](O)CO
- H2O [water]: CHEBI:15377; formula H2O, charge 0; SMILES O
Right side:
- glycerol: CHEBI:17754; formula C3H8O3, charge 0; SMILES OCC(O)CO
- phosphate [hydrogenphosphate]: CHEBI:43474; formula HO4P, charge -2; SMILES O=P([O-])([O-])O
Reaction SMILES (left to right): O=P([O-])([O-])OC[C@H](O)CO.[H]O[H]>>OCC(O)CO.O=P([O-])([O-])O
Status: approved, chemically balanced.
Gene Ontology function: GO:0043136 sn-glycerol 3-phosphatase activity
Cross-references: Reactome R-HSA-8955794.4; MetaCyc RXN-14965; KEGG R00841
Comment: Published in: Sussman, I. and Avron, M. Characterization and partial purification of DL-glycerol-1-phosphatase from Dunaliella salina. Biochim. Biophys. Acta 661 (1981) 199–204.
Specific form of: glycerol 1-phosphate + H2O = glycerol + phosphate (RHEA:11476)

Enzymes curated in Swiss-Prot (10 proteins, 8 organisms):
- Arabidopsis thaliana (Mouse-ear cress): GPP1, (DL)-glycerol-3-phosphatase 1, mitochondrial (F4JTE7; experimental; PMID:17136424); GPP2, (DL)-glycerol-3-phosphatase 2 (Q8VZP1)
- Homo sapiens (Human): PGP, Phosphoglycolate phosphatase (A6NDG6; experimental; PMID:26755581)
- Mus musculus (Mouse): Pgp, Phosphoglycolate phosphatase (Q8CHP8; experimental; PMID:26755581)
- Mycobacterium tuberculosis (strain ATCC 25618 / H37Rv): Rv1692, D,L-glycerol 3-phosphate phosphatase (O33194; physiological direction left-to-right; experimental; PMID:23801751)
- Rattus norvegicus (Rat): Pgp, Phosphoglycolate phosphatase (D3ZDK7; experimental; PMID:26755581)
- Saccharomyces cerevisiae (strain ATCC 204508 / S288c) (Baker's yeast): GPP2, Glycerol-1-phosphate phosphohydrolase 2 (P40106; experimental; PMID:8662716); GPP1, Glycerol-1-phosphate phosphohydrolase 1 (P41277; experimental; PMID:8662716)
- Bos taurus (Bovine): PGP, Phosphoglycolate phosphatase (Q2T9S4; by similarity)
- Gallus gallus (Chicken): PGP, Phosphoglycolate phosphatase (Q5F4B1; by similarity)
